an S-[(1E)-1-(hydroxyimino)-omega-(methylsulfanyl)alkyl]-L-glutathione (cpd43391) in ModelSEED biochemistry

Formed in:
- O2 + GSH + reduced [NADPH--hemoprotein reductase] + an (E)-omega-(methylsulfanyl)-alkanal oxime <=> 2 H2O + H+ + oxidized [NADPH--hemoprotein reductase] + an S-[(1E)-1-(hydroxyimino)-omega-(methylsulfanyl)alkyl]-L-glutathione (rxn53234)
- GSH + a 1-(methylsulfanyl)-4-aci-nitroalkane <=> H2O + an S-[(1E)-1-(hydroxyimino)-omega-(methylsulfanyl)alkyl]-L-glutathione (rxn53236)
Consumed in:
- H2O + an S-[(1E)-1-(hydroxyimino)-omega-(methylsulfanyl)alkyl]-L-glutathione <=> L-Glutamate + an S-[(1E)-1-(hydroxyimino)-omega-(methylsulfanyl)alkyl]-L-cysteinylglycine (rxn53356)